A drug

Properties:
* Formula: C20H26N2O2
* Exact mass: 326.1994
* Mol weight: 326.43

Efficacy:
* Antiarrhythmic

Class:
* Cardiovascular agent
* DG01653  Antiarrhythmics
* DG01652  Class I antiarrhythmic agent
* DG01649  Class Ia antiarrhythmic agent

The drug described above: Hydroquinidine (DCF)
KEGG drug D08048
Also called: Dihydroquinidine

Classification:
* Anatomical Therapeutic Chemical (ATC) classification > C CARDIOVASCULAR SYSTEM > C01 CARDIAC THERAPY > C01B ANTIARRHYTHMICS, CLASS I AND III > C01BA Antiarrhythmics, class Ia > C01BA13 Hydroquinidine
* Drug groups > Cardiovascular agent > DG01653  Antiarrhythmics > DG01652  Class I antiarrhythmic agent > DG01649  Class Ia antiarrhythmic agent > DG01791  Hydroquinidine

Comment:
* Same as: C10696
* ATC code: C01BA13
* Chemical structure group: DG01791

Cross-references:
* CAS: 1435-55-8
* PubChem: 96024741
* LigandBox: D08048
* NIKKAJI: J7.488H
